Kinetic measurements of one enzymatic reaction
Sphingobium sp.: Transposing C=C Bonds (EC 5.3.3), ligU (Q0KJL4). Source: Functional Annotation of LigU as a 1,3-Allylic Isomerase during the Degradation of Lignin in the Protocatechuate 4,5-Cleavage Pathway from the Soil Bacterium Sphingobium sp. SYK-6 (PMID 29658701).
  forward direction; rate law Michaelis-Menten; recombinant; pH 8, 30 °C; kcat/Km((4E)-Oxalomesaconate) 7.7e+06 ± 1.5e+06 M^-1 s^-1, kcat 1300 ± 120 s^-1, concentration(unknown compound) 4e-10 M, Km((4E)-Oxalomesaconate) 0.00017 ± 3e-05 M, concentration((4E)-Oxalomesaconate) 0 to 0.0004 M

Reaction: (4E)-Oxalomesaconate <-> (3Z)-2-Keto-4-carboxy-3-hexenedioate (SABIO-RK)
MetaNetX Reaction: MNXR171127
Rhea Reaction: 58506 58507 58504 58505